2-(3-{3-[(1E)-prop-1-en-1-yl]oxiran-2-yl}oxiran-2-yl)-5,6-dihydro-1H-pyridin-2-ol (cpd35567) in ModelSEED biochemistry

formula C12H18NO3, charge 1, mass 223.271; SMILES C/C=C/C1OC1C1OC1C1(O)C=CCC[NH2+]1; InChIKey QSYTXMHEWSENTC-GORDUTHDSA-O

MetaCyc CPD-19928

Formed in:
- FAD + (1S,2Z)-5-amino-1-(3-{3-[(1E)-prop-1-en-1-yl]oxiran-2-yl}oxiran-2-yl)pent-2-en-1-ol <=> FADH2 + 2-(3-{3-[(1E)-prop-1-en-1-yl]oxiran-2-yl}oxiran-2-yl)-5,6-dihydro-1H-pyridin-2-ol (rxn47057)
Consumed in:
- 2-(3-{3-[(1E)-prop-1-en-1-yl]oxiran-2-yl}oxiran-2-yl)-5,6-dihydro-1H-pyridin-2-ol => H2O + H+ + 2-(3-{3-[(1E)-prop-1-en-1-yl]oxiran-2-yl}oxiran-2-yl)-5,6-dihydropyridine (rxn41164)